Pathway: thiamine diphosphate biosynthesis
Organism: Chlamydia felis (strain Fe/C-56) (Chlamydophila felis)

Class: Cofactor biosynthesis

Sub-pathway: 4-methyl-5-(2-phosphoethyl)-thiazole from 5-(2-hydroxyethyl)-4-methylthiazole
Step 1 of 1: Hydroxyethylthiazole kinase, gene thiM (CF0803), UniProt Q253G3, EC 2.7.1.50
  5-(2-hydroxyethyl)-4-methylthiazole + ATP = 4-methyl-5-(2-phosphooxyethyl)-thiazole + ADP + H(+) [RHEA:24212]
  Cofactors: Mg(2+)
  Function: Catalyzes the phosphorylation of the hydroxyl group of 4-methyl-5-beta-hydroxyethylthiazole (THZ).
  Evidence for the pathway: by sequence model
